Organism: Homo sapiens
Source: miRTarBase
Content: experimentally tested microRNA to target interactions; genes are those of the organism named

Repressed targets with strong evidence (2):
- CCAR1 (cell division cycle and apoptosis regulator 1): Luciferase reporter assay, Western blotting, qRT-PCR; PMID 32945522
- IFNG-AS1 (IFNG regulatory antisense RNA 1): Luciferase reporter assay, qRT-PCR, in vitro cullelar assays (site CAGAAGTCTTTTACCTGGTTTTCTTTTCT); PMID 34872454

Weak evidence from HITS-CLIP, PMID 19536157 (37):
- CAPZA2 (capping actin protein of muscle Z-line subunit alpha 2)
- POU2F1 (POU class 2 homeobox 1)
- AP3B1 (adaptor related protein complex 3 subunit beta 1)
- ABCD2 (ATP binding cassette subfamily D member 2)
- TMEM184C (transmembrane protein 184C)
- SKI (SKI proto-oncogene)
- BUB3 (BUB3 mitotic checkpoint protein)
- BLOC1S6 (biogenesis of lysosomal organelles complex 1 subunit 6)
- NLGN2 (neuroligin 2)
- TNRC6B (trinucleotide repeat containing adaptor 6B)
- PPP1R3E (protein phosphatase 1 regulatory subunit 3E)
- RBM41 (RNA binding motif protein 41)
- NUDT7 (nudix hydrolase 7)
- FSTL3 (follistatin like 3)
- SCOC (short coiled-coil protein)
- BAG2 (BAG cochaperone 2)
- DLGAP2 (DLG associated protein 2)
- YTHDC1 (YTH N6-methyladenosine RNA binding protein C1)
- KBTBD13 (kelch repeat and BTB domain containing 13)
- PEAK1 (pseudopodium enriched atypical kinase 1)
- GCK (glucokinase)
- TAL2 (TAL bHLH transcription factor 2)
- ZNF207 (zinc finger protein 207)
- SELE (selectin E)
- LRRC4 (leucine rich repeat containing 4)
- PANK3 (pantothenate kinase 3)
- COBLL1 (cordon-bleu WH2 repeat protein like 1)
- TMEM44 (transmembrane protein 44)
- RNF150 (ring finger protein 150)
- HOPX (HOP homeobox)
- CDS2 (CDP-diacylglycerol synthase 2)
- TTLL12 (tubulin tyrosine ligase like 12)
- NEUROD1 (neuronal differentiation 1)
- RANGAP1 (Ran GTPase activating protein 1)
- KREMEN1 (kringle containing transmembrane protein 1)
- IBTK (inhibitor of Bruton tyrosine kinase)
- CYP1B1 (cytochrome P450 family 1 subfamily B member 1)

Weak evidence from HITS-CLIP, PMID 23313552 (2):
LIMD1, UBE2H

Weak evidence from HITS-CLIP, PMID 23824327 (192):
ABRAXAS2 ADCYAP1R1 AFF4 ALDH6A1 ALDOA ANKRD45 AQR ARAP2 ASB16 ASCL1 ASH1L ATXN1 BBS5 BRD3 C1GALT1 C2CD4A CACNG8 CADM2 CAV1 CCRL2 CD55 CD84 CELSR2 CFAP91 CHCT1
CHD9 COA4 COG6 CRCP CSNK1G2 CXCR5 CYSLTR2 DARS1 DCLK3 DCTN5 DDHD1 DHX33 DNAJC16 DSTYK DUSP4 DZIP1L EFTUD2 EPHB1 EXOC7 EXOC8 FAM151B FAM53B FAM9C FAXC FBXO42
FBXO44 FCRL4 FGF19 FNBP1L FNIP1 GABRA1 GABRG2 GOSR1 GP2 GPR135 GPR180 GPX6 GSTO2 H2BC5 HAS2 HHIPL1 HIBADH HLA-DRB1 HLA-DRB5 HNRNPC HNRNPR HS3ST3B1 HSPA5 IGSF9B IKZF2
JMJD1C KIF26B KLHL14 KLHL28 KPNA6 KRTAP4-9 KRTAP5-9 LMBRD2 LPP MACO1 MAGEB4 MAP3K9 MDC1 METTL16 MFSD6 MISO1 MRM3 MVK MYOCD NAV2 NINJ1 NLRP9 NOTCH1 NOVA2 NUDT21
OLA1 OPRM1 P2RX7 PAK5 PCDHA4 PCK1 PCNT PCSK7 PDHB PLSCR1 POLR3D PPL PRKAB1 PRKCB PRRC2B PRRG4 PTDSS1 PTGIS PTPN4 PTPRJ PUS3 RAB11FIP1 RALGAPA1 RALGPS2 RASL11B
RBFOX1 RBM47 RC3H1 REEP2 RESF1 SAMHD1 SEC63 SF3A1 SH3BP2 SHPK SLC30A4 SLC35B3 SLC35G1 SLC5A12 SLC6A17 SLFN12L SNAP29 SNAP47 SP1 SP9 SPAST SPOP SRSF2 STYK1 SUCLG2
SUGT1 SYT6 TAS2R30 TESMIN TET3 TFDP3 THUMPD3 TIGAR TIMM8B TIPRL TLR8 TMEM100 TMEM236 TMEM43 TMEM50A TMEM78 TMOD3 TNFRSF9 TOR1AIP1 TOR1AIP2 TREM1 TRIM10 TTF2 UGT2B28 UQCRB
VCAN VN1R1 WASF2 WDR75 YY2 ZBTB12 ZKSCAN4 ZNF175 ZNF286A ZNF385D ZNF518B ZNF610 ZNF689 ZNF740 ZSCAN2 ZSCAN23 ZWILCH

Weak evidence from HITS-CLIP, PMID 24906430 (2):
- CD300E (CD300e molecule)
- TNS1 (tensin 1)

Weak evidence from HITS-CLIP, PMID 27418678 (8):
COL27A1, DPP9, EHD3, IGSF10, MFHAS1, PPM1N, RBM26, RPS6KA6

Weak evidence from PAR-CLIP, PMID 20371350 (6):
DSPP, QSER1, SSB, TUBB2A, ZNF107, ZNF468

Weak evidence from PAR-CLIP, PMID 21572407 (7):
HDGF GIGYF1 SKIL EPB41L3 TPRKB FAABTP UEVLD

Weak evidence from PAR-CLIP, PMID 22012620 (21):
MID1, CSGALNACT1, SGTB, TMED7, PIGM, SGCD, MTARC1, UCP1, ERGIC2, LVRN, C3orf52, APOA1, PHTF2, BRIX1, AKAP17A, TBL1XR1, GALNT8, RALGAPA2, FGF2, ZNF695, TRIM13

Weak evidence from PAR-CLIP, PMID 22100165 (2):
- TRPV2 (transient receptor potential cation channel subfamily V member 2)
- DOCK8-AS1 (DOCK8 antisense RNA 1)

Weak evidence from PAR-CLIP, PMID 23446348 (7):
- YWHAB (tyrosine 3-monooxygenase/tryptophan 5-monooxygenase activation protein beta)
- ZSCAN25 (zinc finger and SCAN domain containing 25)
- KCNA7 (potassium voltage-gated channel subfamily A member 7)
- DSE (dermatan sulfate epimerase)
- ZNF579 (zinc finger protein 579)
- GULP1 (GULP PTB domain containing engulfment adaptor 1)
- COMMD3 (COMM domain containing 3)

Weak evidence from PAR-CLIP, PMID 23592263 (14):
EPB41L4B, PEDS1-UBE2V1, FAM199X, CMKLR1, PEDS1, NLN, GPAM, FAM13C, RHOB, PLCXD3, UBE2V1, EIF1, H2BC12, TMTC1

Weak evidence from PAR-CLIP, PMID 26701625 (3):
- GLG1 (golgi glycoprotein 1)
- HMGA2 (high mobility group AT-hook 2)
- SPRY4 (sprouty RTK signaling antagonist 4)

Weak evidence from PAR-CLIP, PMID 27292025 (7):
- LUZP1 (leucine zipper protein 1)
- MAP2K6 (mitogen-activated protein kinase kinase 6)
- NCAM2 (neural cell adhesion molecule 2)
- PLA2G12A (phospholipase A2 group XIIA)
- PPEF1 (protein phosphatase with EF-hand domain 1)
- PPP1R11 (protein phosphatase 1 regulatory inhibitor subunit 11)
- PPP1R2 (protein phosphatase 1 regulatory inhibitor subunit 2)

microRNA: hsa-miR-627-3p
